# PIK3CA+PIK3R1
Organism: Homo sapiens
Identifier: complex of P27986_P42336

Regulation collected from pathway and interaction resources:
- KIT (Mast/stem cell growth factor receptor Kit) activates PIK3CA+PIK3R1 [SIGNOR; PMID 15526160, 18179858, 7509796]
- CD19 (B-lymphocyte antigen CD19) activates PIK3CA+PIK3R1 [SIGNOR; PMID 10201980, 25673924]
- EGFR (Epidermal growth factor receptor) activates PIK3CA+PIK3R1 [SIGNOR; PMID 14967450, 26918608]
- GNG2 (Guanine nucleotide-binding protein G(I)/G(S)/G(O) subunit gamma-2) activates PIK3CA+PIK3R1 [SIGNOR; PMID 16537363, 17419683]
- GNG3 (Guanine nucleotide-binding protein G(I)/G(S)/G(O) subunit gamma-3) activates PIK3CA+PIK3R1 [SIGNOR; PMID 16537363, 17419683]
- GNGT1 (Guanine nucleotide-binding protein G(T) subunit gamma-T1) activates PIK3CA+PIK3R1 [SIGNOR; PMID 16537363, 17419683]
- IRS1 (Insulin receptor substrate 1) activates PIK3CA+PIK3R1 [SIGNOR; PMID 20966354, 21798082]
- TGFBR2 (TGF-beta receptor type-2) activates PIK3CA+PIK3R1 [SIGNOR; PMID 19114990, 9435577]
- CBL (E3 ubiquitin-protein ligase CBL) inhibits PIK3CA+PIK3R1 [SIGNOR; PMID 11526404]
- CSF2RA+CSF2RB complex activates PIK3CA+PIK3R1 [SIGNOR; PMID 19436055]
- ERBB3 (Receptor tyrosine-protein kinase erbB-3) activates PIK3CA+PIK3R1 [SIGNOR; PMID 16729043]
- ERBB4 (Receptor tyrosine-protein kinase erbB-4) activates PIK3CA+PIK3R1 [SIGNOR; PMID 16729043]
- ESR1 (Estrogen receptor) activates PIK3CA+PIK3R1 [SIGNOR; PMID 16169518]
- GAB1 (GRB2-associated-binding protein 1) activates PIK3CA+PIK3R1 [SIGNOR; PMID 11043767]
- GAB2 (GRB2-associated-binding protein 2) activates PIK3CA+PIK3R1 [SIGNOR; PMID 24737791]
- GNAS (Neuroendocrine secretory protein 55) activates PIK3CA+PIK3R1 [SIGNOR; PMID 22179044]
- GNAS (Protein ALEX) activates PIK3CA+PIK3R1 [SIGNOR; PMID 22179044]
- GNAS (Guanine nucleotide-binding protein G(s) subunit alpha isoforms short) activates PIK3CA+PIK3R1 [SIGNOR; PMID 22179044]
- GNAS (Guanine nucleotide-binding protein G(s) subunit alpha isoforms XLas) activates PIK3CA+PIK3R1 [SIGNOR; PMID 22179044]
- GNB1 (Guanine nucleotide-binding protein G(I)/G(S)/G(T) subunit beta-1) activates PIK3CA+PIK3R1 [SIGNOR; PMID 16537363]
- GNB1+GNG2 complex activates PIK3CA+PIK3R1 [SIGNOR; PMID 23994464]
- GNB3 (Guanine nucleotide-binding protein G(I)/G(S)/G(T) subunit beta-3) activates PIK3CA+PIK3R1 [SIGNOR; PMID 14668344]
- GNG12 (Guanine nucleotide-binding protein G(I)/G(S)/G(O) subunit gamma-12) activates PIK3CA+PIK3R1 [SIGNOR; PMID 16293724]
- GRB10 (Growth factor receptor-bound protein 10) activates PIK3CA+PIK3R1 [SIGNOR; PMID 23246379]
- HECW2 (E3 ubiquitin-protein ligase HECW2) activates PIK3CA+PIK3R1 [SIGNOR; PMID 27119228]
- HRAS (GTPase HRas) activates PIK3CA+PIK3R1 [KEGG-MEDICUS, SIGNOR; PMID 8052307]
- IFNAR1 (Interferon alpha/beta receptor 1) activates PIK3CA+PIK3R1 [SIGNOR; PMID 21631354]
- IFNAR1+IFNAR2 complex activates PIK3CA+PIK3R1 [SIGNOR; PMID 21631354]
- IGF1R (Insulin-like growth factor 1 receptor) activates PIK3CA+PIK3R1 [SIGNOR; PMID 18595745]
- INSR (Insulin receptor) activates PIK3CA+PIK3R1 [SIGNOR; PMID 8385099]
- IRS2 (Insulin receptor substrate 2) activates PIK3CA+PIK3R1 [SIGNOR; PMID 24811175]
- ITGA6+ITGB4 complex activates PIK3CA+PIK3R1 [SIGNOR; PMID 9428518]
- ITGB4 (Integrin beta-4) activates PIK3CA+PIK3R1 [SIGNOR; PMID 9428518]
- KDR (Vascular endothelial growth factor receptor 2) activates PIK3CA+PIK3R1 [SIGNOR; PMID 11278468]
- KRAS (GTPase KRas) activates PIK3CA+PIK3R1 [KEGG-MEDICUS, SIGNOR; PMID 21779497]
- LAT (Linker for activation of T-cells family member 1) activates PIK3CA+PIK3R1 [SIGNOR; PMID 11368773]
- LCK (Tyrosine-protein kinase Lck) inhibits PIK3CA+PIK3R1 [SIGNOR; PMID 9461588]
- NRAS (GTPase NRas) activates PIK3CA+PIK3R1 [KEGG-MEDICUS, SIGNOR; PMID 21779497]
- PIK3AP1 (Phosphoinositide 3-kinase adapter protein 1) activates PIK3CA+PIK3R1 [SIGNOR; PMID 22187458]
- PIK3IP1 (Phosphoinositide-3-kinase-interacting protein 1) inhibits PIK3CA+PIK3R1 [SIGNOR; PMID 24316979]
- PIK3R3 (Phosphatidylinositol 3-kinase regulatory subunit gamma) activates PIK3CA+PIK3R1 [SIGNOR; PMID 9415396]
- PIK3R6 (Phosphoinositide 3-kinase regulatory subunit 6) inhibits PIK3CA+PIK3R1 [SIGNOR; PMID 25753393]
- PPM1A (Protein phosphatase 1A) activates PIK3CA+PIK3R1 [SIGNOR; PMID 15016818]
- PTK2 (Focal adhesion kinase 1) activates PIK3CA+PIK3R1 [SIGNOR; PMID 9416004]
- PTPRJ (Receptor-type tyrosine-protein phosphatase eta) inhibits PIK3CA+PIK3R1 [SIGNOR; PMID 18348712]
- TEK (Angiopoietin-1 receptor) activates PIK3CA+PIK3R1 [SIGNOR; PMID 14665640]
- TGFB1 (Transforming growth factor beta-1 proprotein) activates PIK3CA+PIK3R1 [SIGNOR; PMID 19114990]
- TGFBR1 (TGF-beta receptor type-1) activates PIK3CA+PIK3R1 [SIGNOR; PMID 9435577]

Intercellular roles and location: adhesion, cell adhesion, intracellular, plasma membrane, receptor